Mitochondrial ROS Regulation: From Redox Signaling to Ferroptotic Cell Death
Mitochondria reactive oxygen species signaling-dependent immune responses in macrophages and T cells. Samuel E. Weinberg, et al. Immunity. 2025 Aug 12;58(8). PMC12371701, F2

The mitochondrial electron transport chain (ETC) generates superoxide (O2•−) that is converted to hydrogen peroxide (H2O2) by superoxide dismutases (SOD1 in the mitochondrial intermembrane space and SOD2 in the mitochondrial matrix). H2O2 serves as a key signaling molecule through redox-dependent cysteine modifications of target proteins. Simultaneously, cellular antioxidant systems regulate ROS levels and prevent oxidative damage. A major antioxidant defense system involves NRF2 activation, which drives NADPH and glutathione (GSH) production. Glutathione peroxidases (GPXs), particularly GPX4, and peroxiredoxins (PRDXs) neutralize H2O2 and lipid peroxides. When these protective mechanisms are compromised, excessive ROS can trigger ferroptosis, an iron-dependent cell death pathway. In this process, ferrous iron (Fe2+) catalyzes the Fenton reaction, converting H2O2 to highly reactive hydroxyl radicals (OH·) that initiate lipid peroxidation of polyunsaturated fatty acids (PUFAs). Multiple protective mechanisms prevent ferroptosis, including: the cystine/glutamate antiporter (Xc−) that imports cysteine for GSH synthesis; GPX4 that neutralizes lipid peroxides; ferroptosis suppressor protein 1 (FSP1) that utilizes the Coenzyme Q-NADPH antioxidant system to reduce lipid peroxides independently of GSH; incorporation of monounsaturated fatty acids (MUFAs) that resist peroxidation; and tetrahydrobiopterin (BH4) that acts as a radical-trapping antioxidant. This balanced regulation of ROS determines whether their effects manifest as controlled redox signaling that supports immune function or destructive oxidative damage leading to cell death

Possible Homo sapiens genes, matched automatically to the figure's text: SOD1, SOD2, GPX4
